Reaction: all-trans-retinol + Rtotalcoa c = Fatty acid retinol + CoA
Not balanced or not checked.
Compounds:
- all-trans-retinol (MNXM1363773; chebi:17336), C20H30O, charge 0, SMILES CC1=C(/C=C/C(C)=C/C=C/C(C)=C/CO)C(C)(C)CCC1
- Rtotalcoa c (MNXM4801; biggM:Rtotalcoa), C22H31N7O17P3S*, charge -4, SMILES [*]C(=O)SCCNC(=O)CCNC(=O)[C@H](O)C(C)(C)COP(=O)([O-])OP(=O)([O-])OC[C@H]1O[C@@H](N2C=NC3=C2N=CN=C3N)[C@H](O)[C@@H]1OP(=O)([O-])[O-]
- Fatty acid retinol (MNXM6266; biggM:retfa)
- CoA (MNXM727276; chebi:57287), C21H32N7O16P3S, charge -4, SMILES CC(C)(COP(=O)([O-])OP(=O)([O-])OC[C@H]1O[C@@H](N2C=NC3=C2N=CN=C3N)[C@H](O)[C@@H]1OP(=O)([O-])[O-])[C@@H](O)C(=O)NCCC(=O)NCCS

The same reaction in each source database:
- BiGG: Coenzyme A + Fatty acid retinol = Rtotal2coa c + All-trans-Retinol

Names: Retinol acyltransferase

Source identifiers: BiGG RETFA
MetaNetX MNXR103995
